Reaction: Dtdp-galactose (MNXM1092929) = dTDP-alpha-D-glucose (MNXM1105949)
Not balanced or not checked.
Compounds:
- Dtdp-galactose (MNXM1092929; biggM:dtdpgal)
- dTDP-alpha-D-glucose (MNXM1105949; chebi:57477), C16H24N2O16P2, charge -2, SMILES CC1=CN([C@H]2C[C@H](O)[C@@H](COP(=O)([O-])OP(=O)([O-])O[C@H]3O[C@H](CO)[C@@H](O)[C@H](O)[C@H]3O)O2)C(=O)NC1=O

The same reaction in each source database:
- BiGG: Dtdp-galactose = DTDPglucose

Names: UDPglucose 4-epimerase

Source identifiers: BiGG UDG4EP
MetaNetX MNXR163181
